Pathway figure: Redox-Regulation in Cancer Stem Cells
Paper: Redox-Regulation in Cancer Stem Cells. Uwe Lendeckel, et al. Biomedicines. 2022 Oct;10(10):2413. PMC9598867, F1
Candidate Homo sapiens genes, from OCR of the figure and alias matching: ASCL2, AXIN2, SOX2, VEGFA, HMOX1, PRDX1, LGR5, FZD2, GSK3B, CTNNB1, CD44, SHH, SMO, NANOG, CCND1, PRDX2
Candidate Mus musculus genes, from OCR of the figure and alias matching: Ascl2, Axin2, Sox2, Vegfa, Hmox1, Prdx1, Lgr5, Fzd2, Ctnnb1, Cd44, Shh, Smo, Nanog, Ccnd1, Wnt2, Prdx2, Gsta

Caption: Pathways contributing to the maintenance of the cancer stem cell (CSC) phenotype. Keeping intracellular ROS levels low is required for a stem cell to maintain quiescence and self-renewal properties. This is achieved to a large extent by expression of Nrf2-induced target genes. Thereby, antioxidative defense molecules and detoxifying enzymes including thioredoxin, peroxiredoxin, glutathione-S-transferases, heme oxygenase I are provided to keep the levels of reactive oxygen species derived from, e.g., NADH oxidases (NOX), the respiratory chain, infiltrating/surrounding immune cells, or chemotherapeutic drugs low. Nrf2 and pathways initiated by the CSC surface receptors and markers to minimize ROS production in response to chemotherapeutics like Sonic Hedgehog, Wnt family members, CD13, CD44 or CD133 add to the strong induction of drug efflux transporters. In addition, pathways that contribute to the CSC phenotype act via preventing apoptosis, promoting angiogenesis and expression of stem cell transcription factors such as NANOG homeobox (NANOG HOMEOBOX) and SRY-box transcription factor 2 (SOX2). Note that the canonical β-catenin-dependent Wnt pathway, and GSK-3β in particular, is a downstream mediator shared by many of the CSC markers and CSC pathways.
